Camptothecin
Gallus gallus, Comparative Toxicogenomics Database, MeSH D002166

Interactions in context:
- RAD54L protein affects the susceptibility to Camptothecin (PMID 32169435)

Effects on cell and tissue processes:
- [RAD54L protein affects the susceptibility to Camptothecin] which results in increased apoptotic process, in Lymphocytes, Cell Line, Tumor (PMID 32169435)
- Camptothecin results in increased cell death, in Myeloid Progenitor Cells, Cell Line, Transformed (PMID 17617453)
- Camptothecin results in decreased cellular metabolic process, in Lymphocytes, Cell Line, Tumor (PMID 32169435)
- RAD54L protein affects the reaction [Camptothecin results in decreased cellular metabolic process], in Lymphocytes, Cell Line, Tumor (PMID 32169435)
- Camptothecin results in increased cellular response to DNA damage stimulus, in Lymphocytes, Cell Line, Tumor (PMID 32169435)
- [Camptothecin results in increased cellular response to DNA damage stimulus] which results in increased abundance of H2AX protein, in Lymphocytes, Cell Line, Tumor (PMID 32169435)
- RAD54L protein affects the reaction [[Camptothecin results in increased cellular response to DNA damage stimulus] which results in increased abundance of H2AX protein], in Lymphocytes, Cell Line, Tumor (PMID 32169435)
- RAD54L protein affects the reaction [[Camptothecin results in increased cellular response to DNA damage stimulus] which results in increased site of double-strand break], in Lymphocytes, Cell Line, Tumor (PMID 32169435)
